Pathway: GMP biosynthesis via salvage pathway
Organism: Aliivibrio fischeri (strain ATCC 700601 / ES114) (Vibrio fischeri)

Class: Purine metabolism

Sub-pathway: GMP from guanine
Step 1 of 1: Xanthine-guanine phosphoribosyltransferase, gene gpt (VF_0738), UniProt Q5E6W3, EC 2.4.2.-, 2.4.2.22
  guanine + 5-phospho-alpha-D-ribose 1-diphosphate => GMP + diphosphate [RHEA:25424]
  xanthine + 5-phospho-alpha-D-ribose 1-diphosphate => XMP + diphosphate [RHEA:10800]
  hypoxanthine + 5-phospho-alpha-D-ribose 1-diphosphate => IMP + diphosphate [RHEA:17973]
  Cofactors: Mg(2+)
  Location: Cell inner membrane; Peripheral membrane protein
  Evidence for the pathway: by sequence model
